CSH1 (SGD:S000000365)
Organism: Saccharomyces cerevisiae S288C
Type: Gene Ontology causal activity model

Annotated activities:
- CSH1 has inositol phosphorylceramide mannosyltransferase activity [mutant phenotype: PMID 12954640]
- CSH1 acts in sphingolipid biosynthetic process [mutant phenotype: PMID 12954640]
- CSH1 acts in glycosphingolipid biosynthetic process [mutant phenotype: PMID 12954640]
Other statements:
- CSH1 (located in fungal-type vacuole) [high throughput direct assay: PMID 14562095]